Pathway figure: Fkh (likely in collaboration with Sage and Sens) keeps the SG alive until the prepupal stage by preventing expression of the apoptosis inducers reaper (rpr) and head involution defective (hid)
Paper: Building and specializing epithelial tubular organs: the Drosophila salivary gland as a model system for revealing how epithelial organs are specified, form and specialize. SeYeon Chung, et al. Wiley Interdiscip Rev Dev Biol. ;3(4):281-300. PMC4448711, F7
Possible Drosophila melanogaster genes, matched automatically to the figure's text: fkh, sens, sage, hid, rpr, Diap1

Caption: Fkh (likely in collaboration with Sage and Sens) keeps the SG alive until the prepupal stage by preventing expression of the apoptosis inducers reaper (rpr) and head involution defective (hid). Fkh (and Sage +/- Sens) in combination with low level ecdysone signaling activate transcription of the Salivary glue secretion (Sgs) genes in late larvae. High-level ecdysone signaling just prior to pupation activates expression of the early ecdysone-responsive genes, which encode transcription factors. A subset of these transcription factors repress fkh and Sgs transcription and activate expression of genes required for glue secretion. Thus, the glue is secreted when Fkh begins to disappear. In turn, the disappearance of Fkh results in rpr and hid expression, which overcome DIAP and activate the cell death pathway. Thus, the SG dies shortly after it completes its final task of glue secretion.
